The Receptor Activity-Modifying Protein (RAMP) Family (TC 8.A.127)

Transporter Classification Database family. Class 8: Accessory Factors Involved in Transport; subclass 8.A: Auxiliary transport proteins. 9 transport systems.

8.A.127.1.1  Receptor activity-modifying protein 1, RAMP1, of 148 aas and 1 C-terminal TMS. It is probably truncated by a protease that cleaves off the N-terminal leader sequence (Bomberger et al. 2005). RAMP1 is associated with the calcitonin-like receptor (CLR) and reveals a calcitonin gene-related peptide (CGRP) receptor. The extracellular region of RAMP1 contains six conserved cysteines. Cys-40, 57, 72 and 104 are required the transport of hRAMP1 together with the CLR to the cell surface (Steiner et al. 2003).
Example: RAMP1 of Homo sapiens
Protein: RAMP1 (O60894) - Receptor activity-modifying protein 1 - Homo sapiens (Human) - 1 TMS - Membrane / Single-pass type I membrane protein
Structures: 2YX8, 3N7P, 3N7R, 3N7S, 4RWG, 5V6Y, 6D1U, 6E3Y, 6UMG, 6ZHO, 6ZIS

8.A.127.1.2  RAMP2 of 175 aas and 2 TMSs, N- and C-terminal. For description, see the family description.
Example: RAMP2 of Homo sapiens
Protein: RAMP2 (O60895) - Receptor activity-modifying protein 2 - Homo sapiens (Human) - 2 TMS - Membrane / Single-pass type I membrane protein
Structures: 2XVT, 3AQE, 3AQF, 4RWF, 6UUN, 6V2E

8.A.127.1.3  RAMP3 of 148 aas and 1 C-terminal TMS.
Protein: RAMP3 (O60896) - Receptor activity-modifying protein 3 - Homo sapiens (Human) - 1 TMS - Cell membrane / Single-pass type I membrane protein
Structures: 6UUS, 6UVA

8.A.127.1.4  RAMP of 139 aas and 1 C-terminal TMS
Example: RAMP of Monopterus albus (swamp eel)
Protein: XP_020477270.1 - receptor activity-modifying protein 1-like isoform X2 - Monopterus albus - 1 TMS

8.A.127.2.1  Receptor activity-modifying protein 1-like of 172 aas and 2 TMSs, N- and C-terminal.
Example: RAMP1 of Cuculus canorus
Protein: XP_009553758.1 - PREDICTED: receptor activity-modifying protein 1-like - Cuculus canorus - 1 TMS

8.A.127.2.2  Receptor activity-modifying protein 1 isoform XI of 180 aas and 1 (C-terminal) or 2 (both N- and C-terminal).
Example: RAMP of Anolis carolinensis
Protein: XP_016849997.1 - PREDICTED: receptor activity-modifying protein 1 isoform X1 - Anolis carolinensis - 1 TMS

8.A.127.2.3  Uncharacterized protein of 140 aas and 2 TMSs, N- and C-terminal.
Example: UP of Branchiostoma floridae
Protein: XP_002606196.1 - hypothetical protein BRAFLDRAFT_107300 - Branchiostoma floridae - 2 TMS

8.A.127.2.4  Uncharacterized protein of 226 aas and 2 TMSs, N- and C-terminal.
Example: UP of Melopsittacus undulatus (budgerigar)
Protein: XP_030900971.1 - uncharacterized protein LOC115945762 isoform X2 - Melopsittacus undulatus - 1 TMS

8.A.127.3.1  Uncharacterized protein of 206 aas and 0 TMSs/
Example: UP of Microvirga massiliensis
Protein: WP_048709586.1 - hypothetical protein - Microvirga massiliensis